# Glehnia root (JP19)
KEGG drug D06777

Properties:
Source: Glehnia littoralis
Component: Osthenol-7-O-beta-gentiobioside, Imperatorin, (Furanocoumarins | monoterpene glycosides)

Efficacy:
Analgesic, Antipyretic

Classification:
Therapeutic category of drugs in Japan > 5  Crude drugs and Chinese medicine formulations > 51  Crude drugs > 510  Crude drugs > 5100  Crude drugs
Risk category of Japanese OTC drugs > Third-class OTC drugs > Crude drugs > Glehnia root
Crude drugs > Dicot plants: asterids > Apiaceae (carrot family)
Drugs listed in the Japanese Pharmacopoeia > Crude drugs

Comment:
Apiaceae (carrot family) Glehnia root
Major component: Imperatorin
Therapeutic category: 5100
Product: D06777<JP>

Cross-references:
PubChem: 47208428
